Organism: Yersinia pestis bv. Antiqua (strain Angola)

Member: Undecaprenyl phosphate-alpha-4-amino-4-deoxy-L-arabinose arabinosyl transferase, gene arnT (YpAngola_A2608), UniProt A9R091, EC 2.4.2.43
  4-amino-4-deoxy-alpha-L-arabinopyranosyl di-trans,octa-cis-undecaprenyl phosphate + lipid IVA = lipid IIA + di-trans,octa-cis-undecaprenyl phosphate.
  Location: Cell inner membrane; Multi-pass membrane protein
  Function: Catalyzes the transfer of the L-Ara4N moiety of the glycolipid undecaprenyl phosphate-alpha-L-Ara4N to lipid A. The modified arabinose is attached to lipid A and is required for resistance to polymyxin and cationic antimicrobial peptides.
  Evidence for the pathway: by sequence model

Pathway: 4-amino-4-deoxy-beta-L-arabinose-lipid A biosynthesis (lipopolysaccharide metabolism) in Yersinia pestis bv. Antiqua (strain Angola).
